Organism: Homo sapiens
Source: UniProt family, subfamily

Members (4):
- GNA11, GNA14, GNA15, GNAQ

Category: G(q)